# EGFR (epidermal growth factor receptor)

Organism: Gallus gallus
Source: Phospho.ELM

Substrates and sites (1):
- MYL9 (myosin, light chain 9, regulatory): Y143 RFTDEEVDEMYREAPIDKKGN; Y156 APIDKKGNFNYVEFTRILKHG; PMID 6313687
